MNXR133178: chitin deacetylase

Reaction: beta-1,4-(N-Acetyl-D-glucosaminyl)-D-glucosamine (MNXM167258) + acetate (MNXM26) = beta-1,4-Di-(N-acetyl-D-glucosamine) (MNXM167259) + H2O (WATER)
Not balanced or not checked.
Compounds:
- beta-1,4-(N-Acetyl-D-glucosaminyl)-D-glucosamine (MNXM167258; sabiorkM:21191)
- acetate (MNXM26; chebi:30089), C2H3O2, charge -1, SMILES CC(=O)[O-]
- beta-1,4-Di-(N-acetyl-D-glucosamine) (MNXM167259; sabiorkM:21192)
- H2O (WATER; mnx:WATER), H2O, charge 0, SMILES [H]O[H]
EC numbers: 3.5.1.41 (chitin deacetylase)

The same reaction in each source database:
- SABIO-RK 7088: H2O + beta-1,4-Di-(N-acetyl-D-glucosamine) = Acetate + beta-1,4-(N-Acetyl-D-glucosaminyl)-D-glucosamine
